Regulon: CcpA regulon
Species: Staphylococcus saprophyticus subsp. saprophyticus ATCC 15305
Database: RegPrecise 3
Biological process: Carbon catabolism
Effector: HPr, phosphocarrier protein; Fructose-1,6-diphosphate
Regulator family: LacI
Regulator locus tag: SSP1027
Regulog: CcpA - Staphylococcaceae
Regulator type: Transcription factor
Regulation mode: repressor (activator)
Size: 100 genes in 64 operons
Method: comparative genomics reconstruction; positions are relative to the first gene's start codon

Regulated operons:
Operon yusH
  Site: ATGAAAACGCTTTACC at -124 (score 4)
  yusH (SSP1869): hypothetical protein
Operon xltD-xltT-xltR
  Sites: AAGAAAACGCTTTCCT at -176 (score 4.5); ATGTAAGCGTTTACTA at -65 (score 5)
  xltD (SSP2179): Xylitol dehydrogenase
  xltT (SSP2180): Ribitol/Xylitol/Arabitol transporter, MFS superfamily
  xltR (SSP2181): predicted transcriptional regulator for xylitol utilization
Operon treP-treA-treR
  Site: ATGAAAACCTTTACAA at -81 (score 4.9)
  treP (SSP2282): phosphotransferase system trehalose-specific enzyme IIBC component homolog
  treA (SSP2281): trehalose-6-phosphate hydrolase
  treR (SSP2280): trehalose-6-phosphate-responsive transcriptional regulator
Operon SSP1332
  Site: TTGAAAGCGATTACAA at -44 (score 5)
  SSP1332: hypothetical protein
Operon SSP0617
  Site: ATGAAAGCGCATACAT at -37 (score 5)
  SSP0617: putative regulatory protein
Operon SSP0523
  Site: TAGAAAACGCTTTCAT at -151 (score 5)
  SSP0523: putative regulatory protein (DeoR family)
Operon SSP0245
  Sites: TATAAAACGATATCAT at -158 (score 4); TAGAAAGCGTTTACAA at -40 (score 5)
  SSP0245: putative truncated transcriptional antiterminator
Operon SSP0230
  Site: ATGAATGCGTTTACAA at -79 (score 4.9)
  SSP0230: L-lactate permease paralog
Operon SSP0206-SSP0207
  Site: TTGATAGCGTTTTCAT at -72 (score 4.9)
  SSP0206: putative truncated permease of the major facilitator superfamily
  SSP0207: major facilitator family sugar transporter
Operon SSP0114
  Site: TTGTAAGCGCTTACTA at -65 (score 5)
  SSP0114: putative oxidoreductase
Operon SH0372-adhC
  Site: TTGTAAACGTTTACAA at -56 (score 5.2)
  SH0372 (SSP0236): hypothetical Zn-dependent hydrolase
  adhC (SSP0237): Zn-dependent alcohol dehydrogenase, class III
Operon SE1944
  Site: AGTAAAGCGTTTTCTA at -318 (score 4.1)
  SE1944 (SSP0538): putative glycosyltransferase
Operon SE0247
  Site: ATGAAAGCGTATACTT at -47 (score 4.7)
  SE0247 (SSP0532): putative permease of the major facilitator superfamily
Operon sdhC-sdhA-sdhB
  Site: ATGGAAGCGTTTTCTA at -232 (score 4.7)
  sdhC (SSP1648): succinate dehydrogenase cytochrome b subunit
  sdhA (SSP1647): succinate dehydrogenase flavoprotein subunit
  sdhB (SSP1646): succinate dehydrogenase iron-sulfur protein subunit
Operon sdcS
  Site: ATGTAAACGATTTAAA at -100 (score 4.6)
  sdcS (SSP0875): sodium-dependent dicarboxylate transporter
Operon SSP0836
  Site: TTTAAAGCGATTCCAT at -68 (score 4.4)
  SSP0836: sucrose operon repressor
Operon scrA
  Site: TTGGAACCGGTTACAA at -66 (score 4.4)
  scrA (SSP0512): PTS system sucrose-specific IIBC component
Operon SAS074
  Site: TTGAAAACGATTGCAA at -64 (score 4.6)
  SAS074 (SSP0714): hypothetical protein
Operon SA2109
  Site: ATGTAAACCCTTACAT at -114 (score 5)
  SA2109 (SSP0591): probable amino-acid or metabolite transporter
Operon SA2105
  Site: ATGTAAGCGTTTTCTT at -109 (score 5.1)
  SA2105 (SSP0598): hypothetical protein
Operon SA1975-SA1974-SA1973
  Site: TTGCAATCGTTTTCAA at -128 (score 4.6)
  SA1975 (SSP0715): predicted membrane-bound hydrolase
  SA1974 (SSP0716): UDP-N-acetylglucosamine pyrophosphorylase
  SA1973 (SSP0717): hemolysin III
Operon SA1162
  Site: TTGGAAACGCTTACTT at -33 (score 4.7)
  SA1162 (SSP1440): hypothetical protein
Operon SA0511
  Sites: TTGAAATCGCAATCAA at -164 (score 4.3); AATAAAGCGTTTTTAT at -98 (score 3.9)
  SA0511 (SSP2164): uncharacterized epimerase/dehydratase
Operon SA0225-fadN-fadA
  Site: ATGTAAGCGCAATCAT at -36 (score 4.6)
  SA0225 (SSP2425): short-chain acyl-CoA oxidase
  fadN (SSP2424): putative 3-hydroxyacyl-CoA dehydrogenase
  fadA (SSP2423): putative acetyl-CoA acetyltransferase
Operon SA0184-murQ-murT-murR
  Site: ATGAAACCGATTACAG at -35 (score 4.2)
  SA0184 (SSP0596): hypothetical protein
  murQ (SSP0595): N-acetylmuramic acid 6-phosphate etherase
  murT (SSP0594): predicted N-acetylmuramate PTS system, IIBC components
  murR (SSP0593): predicted N-acetylmuramate-6-phosphate-responsive transcriptional regulator, RpiR family
Operon rocA
  Site: ATGTAAGCGATTGCAT at -101 (score 4.7)
  rocA (SSP0311): 1-pyrroline-5-carboxylate dehydrogenase
Operon rocD
  Site: ATGTAAGGGCTTACAT at -198 (score 5)
  rocD (SSP1818): ornithine aminotransferase
Operon rbsD-rbsA-rbsC-rbsB
  Site: ATGTAACGGGTTACAT at -33 (score 4.4)
  rbsD (SSP1395): ribose ABC transporter permease protein
  rbsA (SSP1394): ribose ABC transporter ATP-binding protein
  rbsC (SSP1393): ribose ABC transporter permease
  rbsB (SSP1392): ribose ABC transporter (ribose-binding protein)
Operon rbsR2
  Sites: TAGAAAACGCTTTCAA at -302 (score 5); ATGAAAACGGTTACAT at -30 (score 5)
  rbsR2 (SSP1396): transcriptional repressor of ribose operon
Operon putP
  Site: ATGGAAGCGCTTAACA at -137 (score 4.1)
  putP (SSP0889): high affinity proline permease
Operon putA
  Site: TTGTAAACGATTTCAT at -80 (score 5)
  putA (SSP0999): proline dehydrogenase
Operon ptaA-SE1402
  Site: AGTAAATCGTTTACAT at -86 (score 4.1)
  ptaA (SSP1037): PTS system N-acetylglucosamine-specific IIBC component
  SE1402 (SSP1038): hypothetical hydrolase
Operon pfkA-pykA
  Site: TTTAAAACGTTTACAT at -148 (score 4.8)
  pfkA (SSP1068): 6-phosphofructokinase
  pykA (SSP1069): pyruvate kinase
Operon pckA
  Site: TTGTAAAGGCTTACAT at -43 (score 4.9)
  pckA (SSP0975): phosphoenolpyruvate carboxykinase
Operon nupC
  Site: ATGTAAGTGCTATCAA at -65 (score 4.2)
  nupC (SSP2235): pyrimidine nucleoside transporter
Operon nanK
  Site: TTGTAAACGCTACCAT at -157 (score 4.6)
  nanK (SSP0374): predicted N-acetyl-D-mannosamine kinase, ROK family
Operon nanA-nanT
  Site: ATGGTAGCGTTTACAA at -182 (score 4.6)
  nanA (SSP0375): N-acetylneuraminate lyase
  nanT (SSP0376): predicted sialic acid transporter
Operon mqo
  Site: TAGAAAACGCTTTACT at -90 (score 4.1)
  mqo (SSP0539): malate:quinone oxidoreductase
Operon lip
  Site: ATGTAAGCGTTTTCTT at -145 (score 5.1)
  lip (SSP2297): triacylglycerol lipase precursor
Operon kbl
  Site: TAGAAAACGCTTTCTA at -100 (score 4.8)
  kbl (SSP2205): 2-amino-3-ketobutyrate coenzyme A ligase
Operon hutH
  Site: ATGTAAGCGTATACTC at -56 (score 4.3)
  hutH (SSP0008): histidine ammonia-lyase
Operon gutB-dhaK-dhaL-rpiB
  Site: ATGAAAGCGTTTTCTA at -37 (score 5)
  gutB (SSP0524): putative dehydrogenase
  dhaK (SSP0525): PTS-dependent dihydroxyacetone kinase, dihydroxyacetone-binding subunit dhaK
  dhaL (SSP0526): PTS-dependent dihydroxyacetone kinase, ADP-binding subunit dhaL
  rpiB (SSP0527): putative ribose 5-phosphate isomerase
Operon csbX
  Site: ATGAAATCGTTTTCTT at -112 (score 4.8)
  csbX (SSP0231): putative alpha-ketoglutarate permease
Operon gudP
  Site: TTGTAAGCGATTTCAT at -86 (score 5.1)
  gudP (SSP0401): glucarate transporter
Operon gntR-gntK-gntP
  Site: TTGCAAGCGCTTGCAA at -83 (score 4.6)
  gntR (SSP0410): gluconate operon transcriptional repressor
  gntK (SSP0411): gluconokinase
  gntP (SSP0412): gluconate permease
Operon glvR
  Site: AAGGAAACGCTTACAT at -113 (score 4.8)
  glvR (SSP0582): transcriptional regulator of maltose utilization, RpiR family
Operon glvC
  Site: ATGTAAGCGTTTCCTT at -117 (score 4.8)
  glvC (SSP0583): maltose-specific enzyme IICB of PTS system
Operon gltS
  Site: TTGTAAACGTTTACTT at -74 (score 5)
  gltS (SSP0557): sodium/glutamate symporter
Operon glpK
  Site: ATGAAATCGTTTACAA at -28 (score 5)
  glpK (SSP0178): glycerate kinase
Operon glpF-glpK-glpD
  Site: TTGACAACGCTTACAA at -145 (score 4.7)
  glpF (SSP1461): glycerol uptake facilitator
  glpK (SSP1460): glycerol kinase
  glpD (SSP1459): aerobic glycerol-3-phosphate dehydrogenase
Operon fruR-fruB-fruA
  Site: AAGAAAGCGTAAACAT at -44 (score 4.3)
  fruR (SSP2019): transcription repressor of fructose operon, DeoR family
  fruB (SSP2018): fructose 1-phosphate kinase
  fruA (SSP2017): PTS system fructose-specific IIABC component
Operon fhs-fhs
  Site: TTGAAAGCGCTATCTC at -147 (score 4.4)
  fhs (SSP1031): formyltetrahydrofolate synthetase
  fhs (SSP1032): formyltetrahydrofolate synthetase
Operon fbaA
  Site: ATAAAAACGCTTACAA at -101 (score 4.6)
  fbaA (SSP0759): fructose-bisphosphate aldolase
Operon fadX-fadE
  Site: ATGTAAGGGCTTACAT at -91 (score 5)
  fadX (SSP2427): putative acetyl-CoA transferase
  fadE (SSP2426): putative acyl-CoA synthetase
Operon drp35
  Site: ATGAAAGGCTTTGCAT at -57 (score 4.3)
  drp35 (SSP0327): lactonase Drp35
Operon dhaK-dhaL-SA0607
  Site: ATATTAGCGTTTACAT at -67 (score 4.2)
  dhaK (SSP2070): dihydroxyacetone kinase, DhaK subunit
  dhaL (SSP2069): dihydroxyacetone kinase, DhaL subunit
  SA0607 (SSP2068): hypothetical protein
Operon cstA
  Site: AAGAAAACGCTTTCAA at -39 (score 5)
  cstA (SSP2440): carbon starvation protein CstA
Operon citZ-citC
  Site: ATGAAAGCCATTTCAT at -42 (score 4.8)
  citZ (SSP1071): citrate synthase
  citC (SSP1072): isocitrate dehydrogenase
Operon ccpA
  Site: AAGAAATCGTTTTCAA at -26 (score 4.8)
  ccpA (SSP1027): catabolite control protein A
Operon araB2
  Site: ATGTAAGCACTATCAT at -73 (score 4.3)
  araB2 (SSP0563): putative L-ribulokinase
Operon araB
  Sites: TAGTAAACGCTTACAT at -149 (score 5); AGGAAAGCGTTTTCTT at -38 (score 4.5)
  araB (SSP2178): putative L-ribulokinase
Operon ald
  Site: TTGATTGCGCTTTCAT at -52 (score 4.6)
  ald (SSP1057): alanine dehydrogenase
Operon acuA-acuC
  Site: ATGAAATCGCTTGCTT at -162 (score 4.5)
  acuA (SSP1029): acetoin utilization protein AcuA
  acuC (SSP1028): acetoin utilization protein AcuC
Operon acsA
  Site: AAGCAAGCGATTTCAT at -33 (score 4.5)
  acsA (SSP1030): acetyl-CoA synthetase
